iAM_Pv461: Aminosugars metabolism
Organism: Plasmodium vivax Sal-1
2 reactions and 1 gene.
The model file names no subsystems; reactions are grouped by the subsystem or pathway that their identifiers have in BiGG, VMH, KEGG or MetaCyc, so a group may be only a fragment of its pathway.

1. N acetylglucosamine 6 phosphate synthase (ACGAM6PS), EC 2.3.1.4
   Acetyl-CoA + D-Glucosamine 6-phosphate <-> N-Acetyl-D-glucosamine 6-phosphate + CoA + H+  (cytosol)
   Rhea 10292, 10295; KEGG R02058; MetaNetX MNXR95248

2. Phosphoacetylglucosamine mutase (ACGAMPM), EC 5.4.2.3
   N-Acetyl-D-glucosamine 6-phosphate <-> N-Acetyl-D-glucosamine 1-phosphate  (cytosol)
   Genes: PVX_092110
   MetaNetX MNXR95250